Reaction: H(+) [side 1] + ADP [side 1] + fagopyritol A2 [side 1] + phosphate [side 1] = ATP [side 1] + fagopyritol A2 [side 2] + H2O [side 1]
Mass and charge balanced. Transport between compartments.

The same reaction in each source database:
- ModelSEED: H2O [inside] + ATP [inside] + O-alpha-D-galactopyranosyl-(1->6)-O-alpha-D-galactopyranosyl-(1->3)-1D-chiro-inositol [outside] = ADP [inside] + Phosphate [inside] + H+ [inside] + O-alpha-D-galactopyranosyl-(1->6)-O-alpha-D-galactopyranosyl-(1->3)-1D-chiro-inositol [inside]

Names: ATP phosphohydrolase (disaccharide-importing); 3.6.3.18-RXN.ce.metaexp.CPD-8256_CPD-8256; oligosaccharide-transporting ATPase
EC numbers: 3.6.3.18 (Transferred entry: 7.5.2.2)
Source identifiers: ModelSEED rxn18567
MetaNetX MNXR174886
